A lipid-related gene of Rattus norvegicus (LIPID MAPS Proteome Database).

KEGG pathways: Glycerolipid metabolism; Glycerophospholipid metabolism; Metabolic pathways; Triacylglycerol biosynthesis
Reactome pathways: Fatty acid, triacylglycerol, and ketone body metabolism; Glycerophospholipid biosynthesis; Metabolism; Metabolism of lipids and lipoproteins; Phospholipid metabolism; Synthesis of PA; Triglyceride Biosynthesis
GO function: glycerol-3-phosphate O-acyltransferase activity (IEA)
GO process: acyl-CoA metabolic process (IEA); diacylglycerol metabolic process (IEA); fatty acid metabolic process (IEA); glandular epithelial cell maturation (IEA); lactation (IEA); phosphatidylcholine biosynthetic process (IEA); regulation of multicellular organism growth (IEA); triglyceride biosynthetic process (IEA)
GO component: endoplasmic reticulum (IEA); membrane (IEA)
Domains: Phospholipid/glycerol acyltransferase

Together, these records describe Agpat6, 1-acylglycerol-3-phosphate O-acyltransferase 6 (Rattus norvegicus).